Curated chemical-gene interactions, Comparative Toxicogenomics Database
Organism: Gallus gallus

Interactions in context:
- the compound inhibits the reaction [[6-fluorotestosterone co-treated with Norgestrel] binds to and results in increased activity of AR protein] (PMID 33049310)

Compound: phosalone (MeSH C003117)
